Operon: ppA
Organism: Escherichia coli K-12 MG1655
Source: RegulonDB 14.5
Location: 4449122-4449652, reverse strand
Promoter sequences: the transcription start is the capital letter

Genes in order:
1. ppa (b4226): inorganic pyrophosphatase

Transcription units:
- ppa, from promoter ppap, start -34 from ppa, sequence aggaaaatgaagacgaaaacaagcgaagacattcggcgcgagttggctataatactcggcActtgtttgccacatattttt. Weak evidence.
